Reaction: Cardiolipin (MNXM731145) + H2O (WATER) = 2-monolysocardiolipin (MNXM733507) + Fatty acid (MNXM739606)
Not balanced or not checked.
Compounds:
- Cardiolipin (MNXM731145; keggC:C05980), C13H18O17P2*4, charge 0, SMILES [*]C(=O)OC[C@H](COP(=O)(O)OCC(O)COP(=O)(O)OC[C@@H](COC([*])=O)OC([*])=O)OC([*])=O
- H2O (WATER; mnx:WATER), H2O, charge 0, SMILES [H]O[H]
- 2-monolysocardiolipin (MNXM733507; chebi:60430), C12H19O16P2*3, charge 0, SMILES [*]C(=O)OCC(O)COP(=O)(O)OCC(O)COP(=O)(O)OCC(COC([*])=O)OC([*])=O
- Fatty acid (MNXM739606; keggC:C00162), CHO2*, charge 0, SMILES [*]C(=O)O

The same reaction in each source database:
- KEGG: Cardiolipin + H2O <=> Monolysocardiolipin + Fatty acid

Names: cardiolipin acylhydrolase
EC numbers: 3.1.1.-
Source identifiers: KEGG R09038
MetaNetX MNXR139667
